MNXR171648: reaction in the MetaNetX namespace

Reaction: H(+) + ADP + N(6)-(3-O-phospho-D-erythrulosyl)-L-lysine = ATP + N(6)-(D-erythrulosyl)-L-lysine
Mass and charge balanced.
Compounds:
- H(+) (MNXM1; mnx:PROTON), H, charge 1, SMILES [H+]
- ADP (MNXM40333; chebi:456216), C10H12N5O10P2, charge -3, SMILES NC1=NC=NC2=C1N=CN2[C@@H]1O[C@H](COP(=O)([O-])OP(=O)([O-])[O-])[C@@H](O)[C@H]1O
- N(6)-(3-O-phospho-D-erythrulosyl)-L-lysine (MNXM747753; chebi:144618), C10H20N2O8P, charge -1, SMILES [NH3+][C@@H](CCCC[NH2+]CC(=O)[C@@H](CO)OP(=O)([O-])[O-])C(=O)[O-]
- ATP (MNXM3; chebi:30616), C10H12N5O13P3, charge -4, SMILES NC1=NC=NC2=C1N=CN2[C@@H]1O[C@H](COP(=O)([O-])OP(=O)([O-])OP(=O)([O-])[O-])[C@@H](O)[C@H]1O
- N(6)-(D-erythrulosyl)-L-lysine (MNXM747752; chebi:144617), C10H21N2O5, charge 1, SMILES [NH3+][C@@H](CCCC[NH2+]CC(=O)[C@H](O)CO)C(=O)[O-]

The same reaction in each source database:
- Rhea 61408: N(6)-(D-erythrulosyl)-L-lysine + ATP = N(6)-(3-O-phospho-D-erythrulosyl)-L-lysine + ADP + H(+)
